peptidyl carrier protein
KEGG ortholog K21781
Symbol: pigG, redO

[Reactions catalysed]
  L-Proline + Peptidyl-carrier protein + ATP <=> L-Prolyl-[pcp] + AMP + Diphosphate (R06746)
  ATP + L-Proline <=> Diphosphate + (L-Prolyl)adenylate (R12056)
  (L-Prolyl)adenylate + Peptidyl-carrier protein <=> AMP + L-Prolyl-[pcp] (R12057)

[Pathways]
  Prodigiosin biosynthesis (map00333)
  Metabolic pathways (map01100)
  Biosynthesis of secondary metabolites (map01110)

[Modules]
  Prodigiosin biosynthesis, L-proline => prodigiosin (M00837)
  Undecylprodigiosin biosynthesis, L-proline => undecylprodigiosin (M00838)

[Cross-references]
  COG: COG0236

[References]
  Williamson NR et al. Biosynthesis of the red antibiotic, prodigiosin, in Serratia: identification of a novel 2-methyl-3-n-amyl-pyrrole (MAP) assembly pathway, definition of the terminal condensing enzyme, and implications for undecylprodigiosin biosynthesis in Streptomyces. Mol Microbiol 56:971-89 (2005) doi:10.1111/j.1365-2958.2005.04602.x
  Harris AK et al. The Serratia gene cluster encoding biosynthesis of the red antibiotic, prodigiosin, shows species- and strain-dependent genome context variation. Microbiology 150:3547-60 (2004) doi:10.1099/mic.0.27222-0
